Model Status (CellML model, repository ModelEngineering/ExplorerSB)

Publication: PMID 11093832

Made in COR. Model a runs in OpenCell to recreate results from published paper but model b does not reproduce results. CellML files are based on equations 1-3 (a) and 1 and 4-8 (b).
ABSTRACT: Cytosolic calcium plays a crucial role as a second messenger in cellular signalling. Various cell types, including hepatocytes, display Ca(2+)oscillations when stimulated by an extracellular signal. However, the biological relevance of this temporal organization remains unclear. In this paper, we investigate theoretically the effect of Ca(2+)oscillations on a particular example of cell regulation: the phosphorylation-dephosphorylation cycle controlling the activation of glycogen phosphorylase in hepatocytes. By modelling periodic sinusoidal variations in the intracellular Ca(2+)concentration, we show that Ca(2+)oscillations reduce the threshold for the activation of the enzyme. Furthermore, as the activation of a given enzyme depends on the kinetics of its phosphorylation-dephosphorylation cycle, specificity can be encoded by the oscillation frequency. Finally, using a model for signal-induced Ca(2+)oscillations based on Ca(2+)-induced Ca(2+)release, we show that realistic Ca(2+)oscillations can potentiate the response to a hormonal stimulation. These results indicate that Ca(2+)oscillations in hepatocytes could contribute to increase the efficiency and specificity of cellular signalling, as shown experimentally for gene expression in lymphocytes (Dolmetsch et al., 1998).
The complete original paper reference is cited below:
Activation of the Liver Glycogen Phosphorylase by Ca2+ Oscillations: a Theoretical Study, David Gall et al, 2009, Activation of the Liver Glycogen Phosphorylase by Ca2+ Oscillations: a Theoretical Study , 207, 445-454. PubMed ID: 11093832

Component environment
  values: time = 0 minute
Component Pha
  values: Pha = 0.098, V_M2 = 0.6 per minute, alpha = 9, Glc = 10000 micromolar, K_2 = 0.2, K_a1 = 10000 micromolar, K_a2 = 10000 micromolar
  d(Pha)/dtime = V_1 * Z * (1 - Pha) / (K_1 * Z + 1 - Pha) - V_M2 * (1 + alpha * Glc / (K_a1 + Glc)) * Pha / (K_2 / (1 + Glc / K_a2) + Pha)
Component V_1
  values: V_M1 = 1.5 per minute, gamma = 9, K_a5 = 0.5 micromolar
  V_1 = V_M1 * (1 + gamma * (Z^4 / K_a5^4 + Z^4))
Component K_1
  values: K_11 = 0.1, K_a6 = 0.5 micromolar
  K_1 = K_11 / (1 + Z^4 / K_a6^4)
Component Z
  values: A = 0.3 micromolar, B = 0.25 micromolar, v = 1 per minute
  Z = A + B * sin(2 * pi * v * time)